Organism: Homo sapiens
Source: TopDB, membrane

Members (5):
1. KASH5, LTC4S, SYNE2, SYNE3, SYNE4

Category: Nucleus outer membrane